# Protein N(pi)-phospho-L-histidine + Maltose <=> Protein histidine + Maltose 6'-phosphate
KEGG reaction R06236

Equation
Protein N(pi)-phospho-L-histidine + Maltose <=> Protein histidine + Maltose 6'-phosphate

Compounds
Protein histidine (C00615, C7H8N4O2R2)
Protein N(pi)-phospho-L-histidine (C04261, C7H9N4O5PR2)

Enzymes
protein-Npi-phosphohistidine---maltose phosphotransferase (EC 2.7.1.208)

Comment
Same as: R04111
